WNT3 (wingless-type MMTV integration site family, member 3)
Signalling relations curated in SPIKE. Organism: Homo sapiens.

Member of: WNT (family)
Interacts with: FZD1 [PMID 10557084]